Reaction: H+ + Reduced thioredoxin + O-Acetyl-L-homoserine + Thiosulfate <-> Acetate + Oxidized thioredoxin + L-Homocysteine + Sulfite (SABIO-RK)